Pathway figure: Activation of Stimulation of Interferon Genes (STING) Signal and Cancer Immunotherapy
Paper: Activation of Stimulation of Interferon Genes (STING) Signal and Cancer Immunotherapy. Kewang Luo, et al. Molecules. 2022 Jul;27(14):4638. PMC9325158, F2

Caption: The role of the STING pathway in tumor suppression. In the tumor microenvironment, cGAS-STING in DCs plays an important role in the cross-presentation and priming of tumor-specific CD8+ T cells. Tumor-derived DNA can be taken up by DCs such as protein antigen, resulting in the upregulation of type I IFN. Type I IFN reinforces the cross-presentation of DCs by promoting antigen retention and CD8+ DCs survival. DCs cultured with type I IFN show increased expression of CCR7, which indicates an improved lymph node-homing capability. Additionally, type I IFN upregulates the expression of multiple Th1 chemokines, including CXCL9 and CXCL10, which is important for the homing of APC and trafficking of cytotoxic T lymphocytes. Abbreviations: CTL, cytotoxic T lymphocytes; CXCL9, chemokine (C-X-C motif) ligand 9; IFN, interferon; MHC, major histocompatibility complex; PD-1/PD-L1, anti-programmed death-1/programmed death-ligand 1; TA, tumor antigen; Treg, regulatory T cell.
